stearate biosynthesis II (bacteria and plants)

Organisms with evidence: Arabidopsis thaliana, Mycobacterium tuberculosis H37Rv, Brassica napus
Source: MetaCyc

Identifier: PWY-5989
Synonyms: stearic acid biosynthesis
Pathway class: Stearate Biosynthesis
Part of: superpathway of fatty acid biosynthesis II (plant)
Linked pathways: a palmitoyl-[acp] -> palmitate biosynthesis II (type II fatty acid synthase); palmitate -> palmitate biosynthesis II (type II fatty acid synthase)
Expected taxonomic range: Viridiplantae; Bacteria

Reactions in order:
1. a palmitoyl-[acp] + a malonyl-[acp] + H+ => a 3-oxooctadecanoyl-[acp] + CO2 + a soluble [acyl-carrier protein] (EC 2.3.1.41; RXN-9632)
   enzyme: 3-ketostearoyl-[acp] synthase [Arabidopsis thaliana], encoded by KASII (At1g74960)
   enzyme: 3-oxo-stearoyl-[acyl-carrier protein] synthase [Mycobacterium tuberculosis], encoded by fas (P95029)
2. a 3-oxooctadecanoyl-[acp] + NADPH + H+ => a (3R)-3-hydroxyoctadecanoyl-[acp] + NADP+ (EC 1.1.1.100; RXN-9633)
   enzyme: (R)-3-hydroxystearoyl-[acp] reductase [Mycobacterium tuberculosis], encoded by fas (P95029)
   enzyme: (R)-3-hydroxystearoyl-[acyl-carrier-protein]:NADP+ oxidoreductase [Arabidopsis thaliana], encoded by AT1G24360 (At1g24360); located in chloroplast stroma
3. a (3R)-3-hydroxyoctadecanoyl-[acp] => a (2E)-octadec-2-enoyl-[acp] + H2O (EC 4.2.1.59; RXN-9634)
   enzyme: 3-hydroxystearoyl-[acyl-carrier protein] dehydratase [Mycobacterium tuberculosis], encoded by fas (P95029)
4. a (2E)-octadec-2-enoyl-[acp] + NADH + H+ => a stearoyl-[acp] + NAD+ (EC 1.3.1.9; RXN-9635)
   enzyme: stearoyl-[acp] reductase [Brassica napus], encoded by enrA1 (Q93X66)
   enzyme: steroyl-[acp] reductase [Mycobacterium tuberculosis], encoded by fas (P95029)
5. a stearoyl-[acp] + H2O => stearate + a soluble [acyl-carrier protein] + H+ (EC 3.1.2.14; RXN-9548)
   enzyme: acyl-[acp] thioesterase (fatty acyl-[acyl-carrier-protein] hydrolase FatB), gene not recorded
6. stearate + coenzyme A + ATP => stearoyl-CoA + AMP + diphosphate (EC 6.2.1.3; RXN-16380)
   enzyme: long-chain-fatty-acid-CoA ligase (long-chain acyl-CoA synthetase 9), gene not recorded

Genes (4): KASII, fas, AT1G24360, enrA1
